MNXR117397: gellan tetrasaccharide unsaturated glucuronosyl hydrolase

Reaction: N-acetyl-D-galactosamine (MNXM1105933) + 4-deoxy-L-threo-hex-4-enopyranuronate (MNXM729034) = beta-D-4-deoxy-Delta(4)-GlcpA-(1->3)-beta-D-GalpNAc (MNXM731604) + H2O (WATER)
Mass and charge balanced.
EC numbers: 3.2.1.179 (gellan tetrasaccharide unsaturated glucuronosyl hydrolase)

The same reaction in each source database:
- MetaCyc RXN-12178: 4-deoxy-beta-D-gluc-4-enuronosyl-(1,3)-N-acetyl-D-galactosamine + H2O => 4-deoxy-L-threo-hex-4-enopyranuronate + N-acetyl-D-galactosamine
- ModelSEED rxn48322: H2O + 4-Deoxy-beta-D-gluc-4-enuronosyl-(1,3)-N-acetyl-D-galactosamine = 5-Dehydro-4-deoxy-D-glucuronate + N-acetyl-D-galactosamine
